EC 3.4.24.63: meprin B (BRENDA) (part 4 of 5)
Reaction: Hydrolysis of proteins, including azocasein, and peptides. Hydrolysis of -His5-/-Leu-, -Leu6-/-Cys-, -Ala14-/-Leu- and -Cys19-/-Gly- bonds in insulin B chain
kcat in Mus musculus: 12.4 s-1 for gastrin (pH 7.5, 37°C) [Bertenshaw 2001]; 12.6 s-1 for gastri-releasing peptide-(14-27) (pH 7.5, 37°C) [Bertenshaw 2001]; 13.9 s-1 for sCCK8NH2 (pH 7.5, 37°C) [Bertenshaw 2001]; 15.9 s-1 for glucagon (pH 7.5, 37°C) [Bertenshaw 2001]; 23.4 s-1 for orcokinin (pH 7.5, 37°C) [Bertenshaw 2001]; 26.8 s-1 for glucagon (pH 7.5, 37°C) [Bertenshaw 2001]; 10.5 s-1 for gastrin 17 (pH 7.5, 37°C, 500 mM NaCl, mutant K185Y) [Villa 2003]; 11 s-1 for gastrin 17 (pH 7.5, 37°C, 150 mM NaCl) [Villa 2003]; 11.1 s-1 for gastrin 17 (pH 7.5, 37°C, 500 mM NaCl) [Villa 2003]; 13.9 s-1 for cholecystokinin 8 sulfate (pH 7.5, 37°C) [Villa 2003]; 15 s-1 for alpha-MSH (pH 7.5, 37°C, mutant K185Y) [Villa 2003]; 15 s-1 for cholecystokinin 8 sulfate (pH 7.5, 37°C, mutant K185Y) [Villa 2003]; 17.8 s-1 for gastrin 17 (pH 7.5, 37°C, 150 mM NaCl, mutant K185Y) [Villa 2003]
Specific activity in Mus musculus: 0.4763 mg azocasein/min mg protein [Kounnas 1991]; 0.367-0.467 µmol/min/mg (Tyr-Leu-Val-Cys(SO3-)-Gly-Glu-Arg-Gly as substrate) [Kounnas 1991]; 1.82 µmol/min/mg (insulin B-chain as substrate) [Kounnas 1991]
Function in Mus musculus: malfunction (following ischemia-reperfusion, meprins and villin redistribute from the brush-border membranes to the cytosol. A 37-kDa actin fragment is detected in protein fractions from wildtype, but not in comparable preparations from meprin knockout mice) [Ongeri 2011]; malfunction (N-terminal amyloid precursor protein fragments of about 11 and 20 kDa are not found in brain lysates of meprin beta -/- mice) [Jefferson 2011]; physiological function (meprins may impact kidney injury, in part, via modulation of protein kinase A signaling pathways, meprins are implicated in ischemia-reperfusion-induced renal injury and diabetic nephropathy. Meprin cleavage decreases the kinase activity of protein kinase A subunits Calpha, Cbeta1, and Cbeta2) [Niyitegeka 2015]; evolution (meprin metalloproteases belong to the astacin family of zinc endopeptidases and the metzincin superfamily) [Broder 2013a]; malfunction (meprin beta-knockout mice exhibit a reduced activation of the pro-inflammatory interleukin-18 and are therefore less susceptible to intestinal inflammation compared with wild-type mice. Mice lacking meprin alpha and meprin beta are significantly protected against renal ischaemia/reperfusion injury and bladder inflammation. Meprin beta-deficient mice show lower levels of the inflammatory marker interleukin-6 and decreased leucocyte infiltration after renal injury) [Broder 2013a]; physiological function (the metalloproteases meprin alpha and meprin beta are involved in inflammation, neurodegeneration, cancer and fibrosis, overview) [Broder 2013a]; metabolism (role of interaction of mannan-binding protein with meprins at the initial step of complement activation in ischemia/reperfusion injury to mouse kidney. Co-localization of the enzyme with serum-type mannan-binding protein and C3b on both the cortex and the medulla in the renal I/R-operated mouse kidney) [Hirano 2012]; physiological function (serum-type mannan-binding protein interacts with meprins in vivo in the I/R-operated mouse kidney and initiates the complement activation through the interaction with meprins in vitro, overview) [Hirano 2012]; malfunction (meprin beta is the highest up-regulated gene in the lungs of Fosl2 transgenic mice compared to wild-type animals. Meprin beta knock-out mice exhibit decreased collagen deposition in skin resulting in impaired tensile strength, overview. Overexpression of meprin metalloproteases occurs under fibrotic conditions in the skin (keloids) and the lung (pulmonary hypertension)) [Prox 2015]
Function in Mus musculus: metabolism (meprins show higher substrate and cleavage specificity compared to matrix metalloproteases) [Prox 2015]; transcriptional regulation of meprin beta expression by the heterodimeric transcription factor AP-1 (activator protein 1), overview [Prox 2015]; physiological function (meprin beta acts as a sheddase at the cell surface where it releases the entire ectodomain of amyloid precursor protein, this cleavage event at the so-called beta-site enables gamma-secretase to further cleave the remaining C-terminal fragment of APP within the membrane, thereby releasing amyloid beta-peptides, which are known to be involved in the onset and progression of Alzheimer's disease. The enzyme is involved in inflammation by the release and maturation of cytokines and proteoglycans, it induces extracellular matrix assembly and fibrosis, and enhances cancer progression through transactivation of epidermal growth factor receptors. The cleavage of fibrillar procollagen by the enzyme is required and sufficient to induce collagen fibril assembly) [Prox 2015]; malfunction (enzyme-deficient mice show lower amounts of mature collagen I compared with wild-type mice and exhibit significantly reduced collagen deposition in skin, along with markedly decreased tissue tensile strength) [Broder 2013b]; physiological function (physiological relevance of the unique ability of meprin alpha, EC 3.4.24.18, and meprin beta to remove the both the C- and N-propeptides of type I procollagen, subsequently releasing fibril-forming mature collagen molecules. The enzyme contributes to the integrity of connective tissue in skin) [Broder 2013b]; malfunction (meprin beta-deficient mice, but not meprin alpha-deficient mice, subjected to cisplatin nephrotoxicity, significantly suppress excretion of cleaved nidogen-1) [Herzog 2015]; metabolism (during acute kidney injury induced by cisplatin or ischemia-reperfusion, membrane-bound meprins are shed and their localization is altered from the apical membranes toward the basolateral surface of the proximal tubules. Meprins are capable of cleaving basement membrane proteins in vitro and in vivo) [Herzog 2015]; physiological function (basement membrane protein nidogen-1 is a target of meprin beta in cisplatin nephrotoxicity) [Herzog 2015]; malfunction (absence of N-APP fragments and increased endogenous sAPPalpha levels in the brains of meprin beta knockout mice) [Scharfenberg 2019]; meprin beta activity and localization is strictly regulated [Scharfenberg 2019]
Function in Mus musculus: physiological function (neurotoxic amyloid-beta (Abeta) plaques are one of the pathological hallmarks in Alzheimer disease patient brains. Abeta accumulates in the brain upon sequential, proteolytic processing of the amyloid precursor protein (APP) by beta- and gamma-secretases. The metalloproteinase meprin beta acts as an alternative beta-secretase, besides BACE-1, capable of generating truncated Abeta2-x peptides. Regulation of the alternative beta-secretase meprin beta by ADAM-mediated shedding. Regulation of the alternative beta-secretase meprin beta by ADAM-mediated shedding. In the small intestine, meprin beta is essential for the detachment of the mucus by cleaving mucine 2 (MUC2). This is crucial for the functionality of the mucus barrier to impede bacterial overgrowth and infection. Meprin beta co-fractionates with APP and PS1 in the same high molecular weight fraction in wild-type mouse brains, and this fraction is responsible for the majority of Abeta generation) [Scharfenberg 2019]; evolution (the enzyme encoded by Mmepb belongs to the BTP cluster of the astacin enzyme family. Structure-activity relationship of astacin metalloproteases, EDTA is used to dock into the active site cleft of the astacins to know the interaction network and to identify the important residues for binding, comparative three-dimensional structure homology modeling and docking study, and potential binding site, detailed overview) [Chaudhuri 2018]; the hydrogen bonding residues of the enzyme are Cys125, Glu154, and Arg239, comparative three-dimensional structure homology modeling (template crystal structure PDB ID 4GWN) and docking study, and potential binding site, detailed overview [Chaudhuri 2018]; evolution (meprin beta belongs to the astacins of the metzincin superfamily) [Wichert 2019]; metabolism (identification of a proteolytic pathway of meprin beta with ADAM proteases to control protease activities at the cell surface as part of the protease web) [Wichert 2019]; enzyme sequence analysis and homology modeling of ADAM proteases, overview [Wichert 2019]; physiological function (meprin beta is a membrane-bound metalloprotease involved in extracellular matrix assembly and inflammatory processes in health and disease. A disintegrin and metalloproteinase (ADAM)10 and ADAM17 are physiologically relevant sheddases of inactive promeprin beta, which influences its substrate repertoire and subsequent biologic functions. Specific N-terminal processing of ADAM9, 10, and 17 by meprin beta. Because ADAM prodomains can act as specific inhibitors, meprin beta plays a role in the regulation of ADAM activities. Prodomain cleavage by meprin beta causes increased ADAM protease activities, e.g. demonstrated by increased ectodomain shedding activity. As demonstrated by a bacterial activator of meprin beta and additional measurement of TNF-alpha shedding on bone marrow-derived macrophages, meprin beta/ADAM protease interactions likely influence inflammatory conditions) [Wichert 2019]
Function in Mus musculus: metabolism (meprin metalloproteases play a role in the pathology of ischemia/reperfusion- (IR-) induced renal injury. The endoplasmic reticulum-associated protein, osteosarcoma-9 (OS-9), interacts with the C-terminal tail of meprin beta (two-hybrid system). OS-9 also interacts with the hypoxia inducible factor-1alpha (HIF-1alpha) and the prolyl-hydroxylase, proteins which mediate the cell's response to hypoxia. OS-9 proteins are most abundant in the cytosolic-enriched protein fraction of kidneys and does not occur in the brush border membrane-enriched fraction) [Martin 2016]; physiological function (meprin B cleaves kidney OS-9 in ischemia/reperfusion) [Martin 2016]; physiological function (actinonin, a meprin alpha (EC 3.4.24.18) and meprin beta inhibitor, does not inhibit the Reelin-cleaving activity of cerebellar granular neurons (CGN) and the amount of Reelin fragments in brains of meprin beta knock-out mice is not significantly different from that of the wild-type, indicating that meprin beta does not play a major role in Reelin cleavage under basal conditions. Meprin alpha and meprin beta probably join the modulators of Reelin signalling as they cleave Reelin at a specific site and are upregulated under specific pathological conditions) [Sato 2015]; malfunction (knockout of meprin beta leads to increased sAPPalpha secretion in cortical neurons. BACE-1 activity is not increased by meprin beta preincubation. Decrease of Abeta2-40 and increase of mature APP in primary neurons of meprin beta knockout mice) [Schoenherr 2016]; metabolism (BACE-1 acts as the major beta-secretase in vivo generating most of the amyloid beta (Abeta) peptides at position 1, while meprin beta may act as an alternative enzyme responsible for the release of small amounts of N-terminally truncated Abeta species. APP and meprin beta co-localize in the late secretory pathway or at the cell membrane. The aggregation of N-terminally truncated Abeta2-40 peptide is significantly different from that of the non-truncated wt Abeta1-40 peptide. In particular, the Abeta2-40 species aggregate faster and reached a higher aggregation state than Abeta1-40 peptide) [Schoenherr 2016]; physiological function (metalloprotease meprin beta cleaves the Alzheimer's disease (AD) relevant amyloid precursor protein (APP) as a beta-secretase reminiscent of BACE-1, but predominantly generating N-terminally truncated Abeta2-x variants. Generation of aggregation prone N-terminally truncated amyloid beta peptides by meprin beta depends on the sequence specificity at the cleavage site. The N-terminally truncated Abeta2-40 variant shows increased aggregation propensity compared to Abeta1-40 and acts even as a seed for Abeta1-40 aggregation. Meprin beta cleavage of APP occurs prior to the endocytic compartments, as diminished APP endocytosis has no influence on meprin beta mediated Abeta generation. Mechanism, overview. Cellular interaction between meprin beta and APP occurs prior to endocytosis. The C-terminal motif NPxY (APPDELTANPxY) of APP is critical for proper endocytosis. Meprin beta generated Abeta2-40 promotes and seeds aggregation of Abeta peptides) [Schoenherr 2016]
Localisation in Mus musculus: membrane (renal brush-border membrane) [Kounnas 1991, Wolz 1995, Gorbea 1993]; cell surface endopeptidase [Kounnas 1991]; membrane (membrane anchor: COOH-terminal hydrophobic domain) [Gorbea 1993]; cell surface [Bertenshaw 2001, Scharfenberg 2019, Wichert 2019, Sato 2015, Schoenherr 2016]; brush border membrane [Niyitegeka 2015, Broder 2013a, Herzog 2015]; membrane (meprin beta is expressed as a dimeric type 1 transmembrane protein) [Prox 2015]; meprin beta can be shed from the cell surface by a disintegrin and metalloprotease 10 and 17 (ADAM10/17), the soluble meprin beta is no longer capable of cleaving amyloid precursor protein at the beta-site [Prox 2015]; membrane [Scharfenberg 2019, Sato 2015, Schoenherr 2016]; membrane (membrane-bound) [Chaudhuri 2018, Wichert 2019]
Source tissue in Mus musculus: kidney (brush border membrane) [Kounnas 1991]; small intestine [Wolz 1995, Gorbea 1993, Scharfenberg 2019]; tissue distribution of mRNA [Gorbea 1993]; leukocyte (leukocytes of mesenteric lymph node, leukocytes of the draining lymph node of the intestine) [Crisman 2004]; lymph node (meprin beta is expressed in leukocytes of the draining lymph node of the intestine, regardless of the inflammatory status of the animal) [Crisman 2004]; macrophage (cortical and medullary macrophages of lymph node) [Crisman 2004]; mesenteric lymph node (leukocytes and cortical and medullary macrophages, the enzyme is not decreased during intestinal inflammation) [Crisman 2004]; kidney (proximal tubules, high expression level) [Bylander 2008]; renal glomerulus [Yoshimura 2008]; kidney [Ongeri 2011, Broder 2013a, Hirano 2012, Herzog 2015, Martin 2016]; brain [Jefferson 2011, Sato 2015, Schoenherr 2016]; kidney (the enzyme is abundantly expressed in the brush-border membranes of kidney proximal tubules) [Niyitegeka 2015]; renal tubule [Niyitegeka 2015]; intestine [Broder 2013a]; co-localization of the enzyme with serum-type mannan-binding protein and C3b on both the cortex and the medulla in the renal I/R-operated mouse kidney, overview [Hirano 2012]; renal proximal tubule [Hirano 2012, Herzog 2015]; fibroblast (enzyme expression) [Prox 2015]; large intestine (enzyme expression) [Prox 2015]; leukocyte (enzyme expression) [Prox 2015]; skin (the enzyme is highly up-regulated in keloid tissue) [Prox 2015]; small intestine (enzyme expression) [Prox 2015]; fibroblast [Broder 2013b]; skin [Broder 2013b, Scharfenberg 2019]; During acute kidney injury (AKI) induced by cisplatin or ischemia-reperfusion, membrane-bound meprins are shed and their localization is altered from the apical membranes toward the basolateral surface of the proximal tubules [Herzog 2015]; brain (meprin beta co-fractionates with APP and PS1 in the same high molecular weight fraction in wild-type mouse brains, and this fraction is responsible for the majority of Abeta generation) [Scharfenberg 2019]; lung (lung fibrosis) [Scharfenberg 2019]; macrophage (bone marrow-derived) [Wichert 2019]; neuron (cerebellar granular neurons) [Sato 2015]; neuron (cortical) [Schoenherr 2016]
Post-translational modification in Mus musculus: glycoprotein [Kounnas 1991]; proteolytic modification (activation of the inactive zymogen by proteases) [Broder 2013a]; glycoprotein (the enzyme is highly glycosylated) [Hirano 2012]; proteolytic modification (meprins are secreted as zymogens and are activated by trypsin-like serine proteases) [Prox 2015]; proteolytic modification (proteolytic activation and shedding of meprin beta are mutually exclusive events. Cleavage of the pro-peptide completely blocks shedding by ADAM10/17) [Scharfenberg 2019]; proteolytic modification (meprin beta is activated using limited trypsin proteolysis) [Martin 2016]
Variants in Mus musculus: K185Y (site-directed mutagenesis) [Villa 2003]; homozygous knockout mice deficient in beta-subunit are produced from wild-type C57BL/6 mice with 129/Sv F2 embryonic stem cells and subjected to ischemia-reperfusion, they show a higher susceptability to renal injury, while wild-type mice show rapid redistribution of meprin beta-subunits in proximal tubule cells, overview [Bylander 2008]; generation of meprin alpha knockout mice [Broder 2013a]; preparation of biotin-labeled mouse meprins [Hirano 2012]; generation of knock-out mice deficient for meprin alpha, phenotype, overview [Prox 2015]; generation of meprin B deficient Mep1beta-/- mice, penotype overview. Maturation of type I procollagen is reduced in skin and primary fibroblasts from Mep1b?/? mice, the skin shows reduced tensile strength [Broder 2013b]; generation and genotyping of meprin beta-knockout mice [Herzog 2015]; meprin beta silencing by nanoparticle-based application of meprin beta specific siRNA [Scharfenberg 2019]; generation of enzyme knockout Mep1beta-/- mice from wild-type C57/BL6N, isolation of bone marrow-derived macrophages and phenotype, overview [Wichert 2019]; generation of meprin alphabeta knockout mice (alphabetaKO) which lack endogenous meprins, phenotype after CoCl2 exposure, overview [Martin 2016]; generation of meprin beta knockout mice. Knockout of meprin beta leads to increased sAPPalpha secretion in cortical neurons. Decrease of Abeta2-40 and increase of mature APP in primary neurons of meprin beta knockout mice [Schoenherr 2016]
Subunits in Mus musculus: oligomer (x * 90000, mouse, SDS-PAGE under reducing or non-reducing conditions) [Kounnas 1991]; oligomer [Bertenshaw 2001]; the enzyme is formed by alpha and/or beta subunits, the alpha/beta isoform is deleterious in case of ischemia-reperfusion, overview [Bylander 2008]; dimer (meprin beta is a multidomain metalloprotease and a dimeric type 1 transmembrane protein, enzyme domain structure, overview. The enzyme consists of a propeptide (PRO), a catalytic domain (CAT), a MAM (meprin A5 protein tyrosine phosphatase mu) domain, a TRAF (tumor-necrosis-factor-receptor-associated factor) domain, an EGF (epidermal growth factor) like domain, a transmembrane region and a C-terminal part) [Prox 2015]; homodimer (domain composition and dimeric structure of the metalloprotease meprin beta, overview. The enzyme consists of propeptide, catalytic domain, meprin A5 protein tyrosine phosphatase micro domain, tumour-necrosis-factor-receptor-associated factor domain, epidermal growth factor-like domain, transmembrane region, and C-terminal part) [Scharfenberg 2019]
Molecular weight in Mus musculus: amino acid composition and secondary structure similar to meprin A [Kounnas 1991, Wolz 1995]; 90000 Da (x * 90000, mouse, SDS-PAGE under reducing or non-reducing conditions) [Kounnas 1991]
pH optimum in Mus musculus: 7.5 (assay at) [Wichert 2019, Martin 2016, Schoenherr 2016]
Temperature optimum in Mus musculus: 37 °C (assay at) [Kounnas 1991, Wolz 1995, Jefferson 2011, Wichert 2019, Martin 2016, Sato 2015, Schoenherr 2016]
Thermal stability in Mus musculus: 58 °C (t1/2: 2.5 min, less stable than meprin A) [Kounnas 1991, Wolz 1995]
Cloning in Mus musculus: mouse, Mep-1beta structural gene, localized to chromosome 18 [Gorbea 1993]; analysis of expression level of meprinbeta in high IgA mouse (time dependent) [Yoshimura 2008]; gene Mep1B, sequence comparisons [Chaudhuri 2018]; recombinant expression of C-terminally Flag-tagged meprin beta in HEK-293 cells [Wichert 2019]; Mep1B, recombinant expression of homomeric meprin B used in human embryonic kidney (HEK293) cells, coexpression with meprin A (EC 3.4.24.18), recombinant expression of meprin B in MEDCK cells [Martin 2016]; gene MEP1B, recombinant enzyme expression in COS-7 and HEK293T cells [Sato 2015]; gene Mep1B, transient overexpression of meprin beta in MEF cells, cell surface localization [Schoenherr 2016]
Purification in Mus musculus: papain-solubilized [Kounnas 1991, Wolz 1995]; C3H/He mouse [Wolz 1995]; isolation of meprins from the mouse kidneys by immunoaffinity chromatography using mannan-binding protein resin [Hirano 2012]; recombinant Flag-tagged meprin beta from HEK-293 cells by protein G affinity chromatography. Co-immunoprecipitation of C-terminal Flag-tagged meprin beta and C-terminal Myc-tagged ADAM proteases is performed in HEK-293T cells [Wichert 2019]; recombinant meprin B from HEK-293 cells [Martin 2016]
Application in Mus musculus: medicine (results suggest that meprinbeta may play a protective role against the progression of renal injury through the degradation of extracellular matrix and bioactive peptides) [Yoshimura 2008]
Names used in Mus musculus: metalloprotease meprin B [Bertenshaw 2001]; meprin metalloproteinase [Villa 2003]; mouse meprin beta [Villa 2003]; mephrin beta [Crisman 2004]; meprin metalloproteinase beta [Bylander 2008]; Meprin b (analysis of gene encoding subunit meprinbeta) [Yoshimura 2008]; Meprin b [Ongeri 2011]; meprin beta [Jefferson 2011, Broder 2013a, Hirano 2012, Prox 2015, Broder 2013b, Scharfenberg 2019, Chaudhuri 2018, Wichert 2019, Martin 2016, Sato 2015, Schoenherr 2016]; meprin metalloprotease [Niyitegeka 2015]; procollagen proteinase [Prox 2015]; beta-secretase [Scharfenberg 2019]; MEP1B [Chaudhuri 2018]; Mmepb [Chaudhuri 2018]; metalloproteinase meprin beta [Martin 2016]

Protein in Rattus norvegicus: studied in [Wolz 1995, Johnson 1994, Ongeri 2011]; rat [Bertenshaw 2002, Bertenshaw 2003]; recombinant [Ishmael 2005]; Mep1b (P28826) [Keiffer 2014, Chaudhuri 2018]
Substrates and products in Rattus norvegicus: azocasein + H2O -> ? (poor substrate) [Wolz 1995, Johnson 1994]; no substrates are nitrobradykinin [Wolz 1995]; member of astacin family [Wolz 1995]; N-Benzoyl-Tyr 4-aminobenzoate + H2O -> ? (rat or human enzyme, cleaves arylamide bond) [Wolz 1995]; no substrates are glutaryl-Ala-Ala-Phe 4-methoxynaphthalamine 2-amide [Johnson 1994]; Succinyl-Ala-Ala-Ala 4-methylcoumarin 7-amide + H2O -> ? [Johnson 1994]; Succinyl-Ala-Ala-Val-Ala 4-nitroanilide + H2O -> ? [Johnson 1994]; 2-aminobenzoyl-MGWMDEIDK(2,4-dinitrophenyl)SG + H2O -> 2-aminobenzoyl-MGWM + DEIDK(2,4-dinitrophenyl)SG [Bertenshaw 2002]; bradykinin + H2O -> ? [Bertenshaw 2002]; Cholecystokinin + H2O -> ? [Bertenshaw 2002]; orcokinin + H2O -> ? [Bertenshaw 2002]; actin + H2O -> ? (villin and actin bind to the cytoplasmic tail of meprin beta) [Ongeri 2011]; villin + H2O -> ? (villin and actin bind to the cytoplasmic tail of meprin beta) [Ongeri 2011]; interleukin-6 + H2O -> ? (recombinant human substrate expressed in Escherichia coli, inactivation) [Keiffer 2014]; interleukin-6 + H2O -> ? (recombinant murine substrate expressed in Escherichia coli, inactivation. Rat meprin B cleaves 65% murine interleukin-6 of about 22 kDa to a smaller product of about 21 kDa within 30 min) [Keiffer 2014]
Metals and ions in Rattus norvegicus: Zn2+ (zinc-dependent endopeptidase) [Bertenshaw 2002]; Zn2+ (required, zinc metalloprotease) [Keiffer 2014]; Zn2+ (zinc metalloproteinase) [Chaudhuri 2018]
Activators (+) in Rattus norvegicus: Trypsin [Wolz 1995, Bertenshaw 2002]; Trypsin (peptidase activity of expressed meprin B precursor is absolutely dependent on activation by trypsin) [Johnson 1994]; Trypsin (activation is accompanied by reduction in size of 8 kDa) [Johnson 1994]; Trypsin (by limited proteolysis) [Johnson 1994]
Inhibitors (-) in Rattus norvegicus: actinonin [Keiffer 2014]; EDTA (a common inhibitor of several astacin metalloproteases) [Chaudhuri 2018]
KM in Rattus norvegicus: 0.00104 mM for bradykinin (pH 7.5, 37°C) [Bertenshaw 2002]; 0.00073 mM for actin (pH 7.5, 37°C) [Ongeri 2011]; 0.00117 mM for villin (pH 7.5, 37°C) [Ongeri 2011]
kcat in Rattus norvegicus: 11 s-1 for bradykinin (pH 7.5, 37°C) [Bertenshaw 2002]; 0.625 s-1 for actin (pH 7.5, 37°C) [Ongeri 2011]; 150 s-1 for villin (pH 7.5, 37°C) [Ongeri 2011]
kcat/KM in Rattus norvegicus: 860 mM-1 s-1 for actin (pH 7.5, 37°C) [Ongeri 2011]; 128200 mM-1 s-1 for villin (pH 7.5, 37°C) [Ongeri 2011]
Function in Rattus norvegicus: malfunction (following ischemia-reperfusion, meprins and villin redistribute from the brush-border membranes to the cytosol. A 37-kDa actin fragment is detected in protein fractions from wild-type, but not in comparable preparations from meprin knockout mice) [Ongeri 2011]; evolution (the enzyme encoded by Rmepb belongs to the BTP cluster of the astacin enzyme family. Structure-activity relationship of astacin metalloproteases, EDTA is used to dock into the active site cleft of the astacins to know the interaction network and to identify the important residues for binding, comparative three-dimensional structure homology modeling and docking study, and potential binding site, detailed overview) [Chaudhuri 2018]; the hydrogen bonding residues of the enzyme are Cys125, Thr150, Tyr212, and His211, comparative three-dimensional structure homology modeling (template crystal structure PDB ID 4GWN) and docking study, and potential binding site, detailed overview [Chaudhuri 2018]
Localisation in Rattus norvegicus: membrane [Wolz 1995]; membrane (microvillar membrane, integral membrane protein) [Johnson 1994]; cell surface [Bertenshaw 2002]; extracellular [Bertenshaw 2002]; membrane (membrane-bound) [Bertenshaw 2003, Chaudhuri 2018]; brush border membrane [Keiffer 2014]
Source tissue in Rattus norvegicus: kidney [Keiffer 2014]
Post-translational modification in Rattus norvegicus: glycoprotein (N-glycosidase F-sensitive) [Johnson 1994]; proteolytic modification (activation of recombinant zymogen enzyme by trypsin) [Keiffer 2014]
Subunits in Rattus norvegicus: oligomer (x * 74000, deglycosylated enzyme, SDS-PAGE under reducing conditions) [Johnson 1994]; oligomer (x * 84000, expressed in human kidney 293 cells, deglycosylated form, SDS-PAGE under reducing conditions) [Johnson 1994]; oligomer (x * 97000, expressed in human kidney 293 cells, SDS-PAGE under reducing conditions) [Johnson 1994]; oligomer (homooligomer) [Bertenshaw 2002, Bertenshaw 2003]; dimer (a model of the meprin B dimer structure is proposed that provides insight into the relationship between structure and function of thus isoforms) [Ishmael 2005]
Molecular weight in Rattus norvegicus: 74000 Da (x * 74000, deglycosylated enzyme, SDS-PAGE under reducing conditions) [Johnson 1994]; 84000 Da (x * 84000, expressed in human kidney 293 cells, deglycosylated form, SDS-PAGE under reducing conditions) [Johnson 1994]; 97000 Da (x * 97000, expressed in human kidney 293 cells, SDS-PAGE under reducing conditions) [Johnson 1994]; 76100 Da (homooligomeric isoform, active, monomer, MALDI-TOF mass spectroscopy) [Bertenshaw 2003]; 85500 Da (homooligomeric isoform, latent, monomer, MALDI-TOF mass spectroscopy) [Bertenshaw 2003]; 154000 Da (homooligomeric isoform, active, dimer, MALDI-TOF mass spectroscopy) [Bertenshaw 2003]; 171000 Da (homooligomeric isoform, latent, dimer, MALDI-TOF mass spectroscopy) [Bertenshaw 2003]
pH optimum in Rattus norvegicus: 5.5 [Bertenshaw 2002]; 7.5 (assay at) [Keiffer 2014]
pH range in Rattus norvegicus: 4.5-10 [Bertenshaw 2002]
Temperature optimum in Rattus norvegicus: 37 °C (assay at) [Ongeri 2011, Keiffer 2014]
Cloning in Rattus norvegicus: rat, expressed in human kidney cell line 293, the expressed protein displays no detectable peptidase activity unless it is activated by removal of amino-terminal prosequence by limited trypsin digestion [Johnson 1994]; recombinant His-tagged enzyme, cDNA transfected into human embryonic kidney 293 cells [Bertenshaw 2002]; homooligomeric meprin B produced by transfecting cells with alpha or beta cDNA [Bertenshaw 2003]; recombinantly expressed [Ongeri 2011]; recombinant expression of C-terminally His6-tagged meprin beta protein (1-648) in human HEK-293 cells [Keiffer 2014]; gene Mep1B, sequence comparisons [Chaudhuri 2018]
Purification in Rattus norvegicus: expressed in human kidney cell line 293, papain-solubilized [Johnson 1994]; recombinant His-tagged enzyme [Bertenshaw 2002]; purified from stably transfected human embryonic kidney HEK-293 cells [Ongeri 2011]; recombinant His6-tagged meprin beta protein (1-648) from human HEK-293 cells by metal-chelating affinity chromatography [Keiffer 2014]
Names used in Rattus norvegicus: meprin B metalloprotease [Bertenshaw 2003]; Meprin b [Ongeri 2011]; meprin beta [Keiffer 2014, Chaudhuri 2018]; MEP1B [Chaudhuri 2018]; Rmepb [Chaudhuri 2018]

References:
[Kounnas 1991] Kounnas, M.Z.; Woltz, R.L.; Gorbea, C.M.; Bond, J.S. Meprin-A and -B. Cell surface endopeptidases of the mouse kidney (1991), J. Biol. Chem., 266, 17350-17357.
[Wolz 1995] Wolz, R.L.; Bond, J.S. Meprins A and B (1995), Methods Enzymol., 248, 325-345.
[Gorbea 1993] Gorbea, C.M.; Marchand, P.; Jiang, W.; Copeland, N.G.; Gilbert, D.J.; Jenkins, N.A.; Bond, J.S. Cloning, expression, and chromosomal localization of the mouse meprin beta subunit (1993), J. Biol. Chem., 268, 21035-21043.
[Johnson 1994] Johnson, G.D.; Hersh, L.B. Expression of meprin subunit precursors. Membrane anchoring through the beta subunit and mechanism of zymogen activation (1994), J. Biol. Chem., 269, 7682-7688.
[Bertenshaw 2002] Bertenshaw, G.P.; Villa, J.P.; Hengst, J.A.; Bond, J.S. Probing the active sites and mechanisms of rat metalloproteases meprin A and B (2002), Biol. Chem., 383, 1175-1183.
[Bertenshaw 2001] Bertenshaw, G.P.; Turk, B.E.; Hubbard, S.J.; Matters, G.L.; Bylander, J.E.; Crisman, J.M.; Cantley, L.C.; Bond, J.S. Marked differences between metalloproteases meprin A and B in substrate and peptide bond specificity (2001), J. Biol. Chem., 276, 13248-13255.
[Bertenshaw 2003] Bertenshaw, G.P.; Norcum, M.T.; Bond, J.S. Structure of homo- and hetero-oligomeric meprin metalloproteases (2003), J. Biol. Chem., 278, 2522-2532.
[Villa 2003] Villa, J.P.; Bertenshaw, G.P.; Bond, J.S. Critical Amino Acids in the Active Site of Meprin Metalloproteinases for Substrate and Peptide Bond Specificity (2003), J. Biol. Chem., 278, 42545-42550.
[Ishmael 2005] Ishmael, F.T.; Shier, V.K.; Ishmael, S.S.; Bond, J.S. Intersubunit and domain interactions of the meprin B metalloproteinase. Disulfide bonds and protein-protein interactions in the MAM and TRAF domains (2005), J. Biol. Chem., 280, 13895-13901.
[Crisman 2004] Crisman, J.M.; Zhang, B.; Norman, L.P.; Bond, J.S. Deletion of the mouse meprin beta metalloprotease gene diminishes the ability of leukocytes to disseminate through extracellular matrix (2004), J. Immunol., 172, 4510-4519.
[Bylander 2008] Bylander, J.; Li, Q.; Ramesh, G.; Zhang, B.; Reeves, W.B.; Bond, J.S. Targeted disruption of the meprin metalloproteinase beta gene protects against renal ischemia-reperfusion injury in mice (2008), Am. J. Physiol., 294, F480-F490.
[Yoshimura 2008] Yoshimura, H.; Ito, M.; Kuwahara, Y.; Ishii, A.; Tsuritani, K.; Nakamura, A.; Hirasawa, Y.; Nagamatsu, T. Downregulated expression in high IgA (HIGA) mice and the renal protective role of meprinbeta (2008), Life Sci., 82, 899-908.
[Ongeri 2011] Ongeri, E.M.; Anyanwu, O.; Reeves, W.B.; Bond, J.S. Villin and actin in the mouse kidney brush-border membrane bind to and are degraded by meprins, an interaction that contributes to injury in ischemia-reperfusion (2011), Am. J. Physiol. Renal Physiol., 301, F871-F882.
[Jefferson 2011] Jefferson, T.; Causevic, M.; auf dem Keller, U.; Schilling, O.; Isbert, S.; Geyer, R.; Maier, W.; Tschickardt, S.; Jumpertz, T.; Weggen, S.; Bond, J.S.; Overall, C.M.; Pietrzik, C.U.; Becker-Pauly, C. Metalloprotease meprin beta generates nontoxic N-terminal amyloid precursor protein fragments in vivo (2011), J. Biol. Chem., 286, 27741-27750.
[Niyitegeka 2015] Niyitegeka, J.M.; Bastidas, A.C.; Newman, R.H.; Taylor, S.S.; Ongeri, E.M. Isoform-specific interactions between meprin metalloproteases and the catalytic subunit of protein kinase A: significance in acute and chronic kidney injury (2015), Am. J. Physiol. Renal Physiol., 308, F56-68.
[Broder 2013a] Broder, C.; Becker-Pauly, C. The metalloproteases meprin alpha and meprin beta: Unique enzymes in inflammation, neurodegeneration, cancer and fibrosis (2013), Biochem. J., 450, 253-264.
[Hirano 2012] Hirano, M.; Ma, B.; Kawasaki, N.; Oka, S.; Kawasaki, T. Role of interaction of mannan-binding protein with meprins at the initial step of complement activation in ischemia/reperfusion injury to mouse kidney (2012), Glycobiology, 22, 84-95.
[Keiffer 2014] Keiffer, T.R.; Bond, J.S. Meprin metalloproteases inactivate interleukin 6 (2014), J. Biol. Chem., 289, 7580-7588.
[Prox 2015] Prox, J.; Arnold, P.; Becker-Pauly, C. Meprin alpha and meprin beta: procollagen proteinases in health and disease (2015), Matrix Biol., 44-46, 7-13.
[Broder 2013b] Broder, C.; Arnold, P.; Vadon-Le Goff, S.; Konerding, M.A.; Bahr, K.; Mueller, S.; Overall, C.M.; Bond, J.S.; Koudelka, T.; Tholey, A.; Hulmes, D.J.; Moali, C.; Becker-Pauly, C. Metalloproteases meprin ? and meprin ? are C- and N-procollagen proteinases important for collagen assembly and tensile strength (2013), Proc. Natl. Acad. Sci. USA, 110, 14219-14224.
[Herzog 2015] Herzog, C.; Marisiddaiah, R.; Haun, R.; Kaushal, G. Basement membrane protein nidogen-1 is a target of meprin beta in cisplatin nephrotoxicity (2015), Toxicol. Lett., 236, 110-116.
[Scharfenberg 2019] Scharfenberg, F.; Armbrust, F.; Marengo, L.; Pietrzik, C.; Becker-Pauly, C. Regulation of the alternative beta-secretase meprin beta by ADAM-mediated shedding (2019), Cell. Mol. Life Sci., 76, 3193-3206 .
[Chaudhuri 2018] Chaudhuri, A.; Chakraborty, S. Structure-activity relationship of astacin metalloproteases A comparative study using EDTA (2018), Curr. Enzyme Inhib., 14, 131-140 .
[Wichert 2019] Wichert, R.; Scharfenberg, F.; Colmorgen, C.; Koudelka, T.; Schwarz, J.; Wetzel, S.; Potempa, B.; Potempa, J.; Bartsch, J.W.; Sagi, I.; Tholey, A.; Saftig, P.; Rose-John, S.; Becker-Pauly, C. Meprin beta induces activities of A disintegrin and metalloproteinases 9, 10, and 17 by specific prodomain cleavage (2019), FASEB J., 33, 11925-11940 .
[Martin 2016] Martin, B.L.; Conley, S.M.; Harris, R.S.; Stanley, C.D.; Niyitegeka, J.M.; Ongeri, E.M. Hypoxia associated proteolytic processing of OS-9 by the metalloproteinase meprin beta (2016), Int. J. Nephrol., 2016, 2851803 .
[Sato 2015] Sato, Y.; Kobayashi, D.; Kohno, T.; Kidani, Y.; Prox, J.; Becker-Pauly, C.; Hattori, M. Determination of cleavage site of Reelin between its sixth and seventh repeat and contribution of meprin metalloproteases to the cleavage (2015), J. Biochem., 159, 305-312 .
[Schoenherr 2016] Schoenherr, C.; Bien, J.; Isbert, S.; Wichert, R.; Prox, J.; Altmeppen, H.; Kumar, S.; Walter, J.; Lichtenthaler, S.F.; Weggen, S.; Glatzel, M.; Becker-Pauly, C.; Pietrzik, C.U. Generation of aggregation prone N-terminally truncated amyloid beta peptides by meprin beta depends on the sequence specificity at the cleavage site (2016), Mol. Neurodegener., 11, 19 .